Pathway figure: Summary of the trehalose biosynthetic pathway and its role in regulating resource allocation
Paper: Linking fundamental science to crop improvement through understanding source and sink traits and their integration for yield enhancement. Matthew J Paul, et al. J Exp Bot. 2020 Apr 6;71(7):2270-2280. PMC7134924, F1

Caption: A summary of the trehalose biosynthetic pathway and its role in regulating resource allocation. TPSs (trehalose phosphate synthases) and TPPs (trehalose phosphate phosphatases) regulate the synthesis of trehalose 6-phosphate, a key metabolic signal and regulator of SnRK1 (SNF1-related kinase 1). SnRK1 regulates TPS by phosphorylation and activates TPP transcription through the C/S1 group bZIPs (; ). SnRK1 regulates biosynthetic pathways through regulation of gene expression (starch, oil, and cell wall) (; ; ) and sucrose allocation through regulation of SWEET transporter transcription ().
